Biotin biosynthesis in Teredinibacter turnerae (strain ATCC 39867 / T7901)

Class: Cofactor biosynthesis

Member: Biotin biosynthesis bifunctional protein BioHC, gene bioC (TERTU_0492), UniProt C5BMZ8, EC 3.1.1.1, 2.1.1.197
  a carboxylic ester + H2O = an alcohol + a carboxylate + H(+) [RHEA:21164]
  malonyl-[ACP] + S-adenosyl-L-methionine = malonyl-[ACP] methyl ester + S-adenosyl-L-homocysteine [RHEA:17105]
